Decreased, Dopaminergic activity
Key event 1083, AOP-Wiki

Level of organisation: Cellular
Component: process synaptic transmission, dopaminergic (GO:0001963), object dopaminergic neuron (CL:0000700), action increased
Downstream events: Increased, prolactin secretion

Part of:
- Anti-dopaminergic activity leading to mammary adenomas and carcinomas in the SD rat (AOP 170, as key event)